Hypothetical model summarizing the probable mechanisms of severe inflammation in malaria
Integrative Approaches to Understand the Mastery in Manipulation of Host Cytokine Networks by Protozoan Parasites with Emphasis on Plasmodium and Leishmania Species. Anusree Mahanta, et al. Front Immunol. 2018;9:296. PMC5829655, Figure 1

A hypothetical model summarizing the probable mechanisms of severe inflammation in malaria. Parasite molecules like Haemazoin, Pf AT-rich DNA recruited by TLR and TLR independent (STING) pathways (, ). High load of Pf AT rich DNA would lead to increased levels of TRAF3 and of IFN-α. And IFN-α, in turn, suppresses GATA3 expression in Th2 cells resulting in low levels of IL-10 and hence down regulated SOCS3 (). In addition, low levels of IL-2 and T-bet fail to mediate switch from IFN-γ+/IL-10− to IFN-γ+/IL-10+ Th1 cells that requires T-bet and IL-2 levels, also explain low levels of IL-10. Finally, downregulated SOCS3, which is known to mediate the anti-inflammatory functions of IL-10, fails to regulate an exaggerated proinflammatory response. Another contributory role to severe inflammation in malaria is the high prevalence of IL-8-251T/A, which increases IL-8 expression for enhanced recruitment and activation of inflammatory cells neutrophils resulting in increased activation of NF-κB via IL-1β-mediated pathway.

Automatic matches of the figure's words to Homo sapiens gene names (unchecked): TRAF3, MYD88, IL1B, GATA3
